Caption: Differentially expressed genes involved in the glutathione metabolism pathway in VP-AsA–treated fresh-cut potatoes at 9 days. Note: Seven key DEGs were highlighted in the pathway: including Glutathione reductase (NADPH) [EC:1.8.1.7], Isocitrate dehydrogenase [EC:1.1.1.42], Glucose-6-phosphate 1-dehydrogenase [EC:1.1.1.49], Glutathione S-transferase [EC:2.5.1.18], Ornithine decarboxylase [EC:4.1.1.17], 5-oxoprolinase (ATP-hydrolyzing) [EC:3.5.2.9] and Ribonucleoside-diphosphate reductase subunit M1 [EC:1.17.4.1]. DEGs: differentially expressed genes; CK: control group; VP-AsA: vacuum packaging combined with 0.5% (w/v) ascorbic acid treatment
Paper: Combined Vacuum and Ascorbic Acid Treatment Enhances Texture and Antioxidant Capacity in Fresh-Cut Potatoes: Transcriptomic Elucidation of Glutathione Metabolism Mechanisms. Ronghui Fang, et al. Foods. 2026 Jan;15(1). PMC12786257, F12
Pathway figure: Differentially expressed genes involved in the glutathione metabolism pathway in VP-AsA–treated fresh-cut potatoes at 9 days
